MNXR159772: Sialidase, Plasma Membrane (Neu3)

Reaction: GM1b (homo sapiens) + N-acetyl-beta-neuraminate = GD1c (homo sapiens) + H2O
Not balanced or not checked.

The same reaction in each source database:
- BiGG NEU310e (Sialidase, Plasma Membrane (Neu3)): N-Acetylneuraminate + GM1b (homo sapiens) = H2O H2O + GD1c (homo sapiens)
